Target: LMLN
Organism: Homo sapiens
Identifier: Q96KR4
Protein name: Leishmanolysin-like peptidase

Regulation collected from pathway and interaction resources:
1. AR (Androgen receptor) regulates transcription of LMLN [HTRIdb; PMID 20610535]
2. hsa-miR-23a-3p targets the mRNA of LMLN [miRTarBase; PMID 37372085]

Intercellular roles and location: adhesion, intracellular, transmembrane, transmembrane predicted